QTGAL (UDP-GlcNAc:betaGal beta-1,3-N-acetylglucosaminyltransferase-like 1)
Signalling relations curated in SPIKE. Organism: Homo sapiens.

- Interacts with: MPP3 (IP) [PMID 16169070]